Functional roles, each with the reactions it catalyses.

2-dehydro-3-deoxyphosphogalactonate aldolase (EC 4.1.2.21)
  rxn00783: 2-Dehydro-3-deoxy-D-galactonate 6-phosphate <=> Pyruvate + Glyceraldehyde3-phosphate
Galactonate dehydratase (EC 4.2.1.6)
  rxn02173: D-Galactonate => H2O + 2-Dehydro-3-deoxy-D-galactonate
2-dehydro-3-deoxygalactonokinase (EC 2.7.1.58)
  rxn02429: ATP + 2-Dehydro-3-deoxy-D-galactonate <=> ADP + H+ + 2-Dehydro-3-deoxy-D-galactonate 6-phosphate
D-galactonate transporter
  rxn10160: H+ [outside] + D-Galactonate [outside] <=> H+ [inside] + D-Galactonate [inside]

These steps belong to the SEED subsystem D-galactonate catabolism.
Class: Carbohydrates > Monosaccharides